[histone H3]-lysine4 N-trimethyltransferase ASH1L
KEGG ortholog K06101
Symbol: ASH1L
EC: 2.1.1.354

Reactions catalysed:
Protein lysine + S-Adenosyl-L-methionine <=> Protein N6-methyl-L-lysine + S-Adenosyl-L-homocysteine (R03875)
S-Adenosyl-L-methionine + Protein N6-methyl-L-lysine <=> S-Adenosyl-L-homocysteine + Protein N6,N6-dimethyl-L-lysine (R04866)
S-Adenosyl-L-methionine + Protein N6,N6-dimethyl-L-lysine <=> S-Adenosyl-L-homocysteine + Protein N6,N6,N6-trimethyl-L-lysine (R04867)

Pathways:
Lysine degradation (map00310)
Metabolic pathways (map01100)

Diseases:
Autosomal dominant intellectual developmental disorder (H00773)

Functional classification:
KEGG Orthology (KO) > Brite Hierarchies > Protein families: genetic information processing > Chromosome and associated proteins
Enzymes > 2. Transferases > 2.1  Transferring one-carbon groups > 2.1.1  Methyltransferases > 2.1.1.354  [histone H3]-lysine4 N-trimethyltransferase
Chromosome and associated proteins > Eukaryotic type > Histone modification proteins > HMTs (histone methyltransferases) > HKMTs (histone lysine methyltransferases)

Genes in model organisms:
Homo sapiens (human): ASH1L
Mus musculus (house mouse): Ash1l
Drosophila melanogaster (fruit fly): ash1
Caenorhabditis elegans (nematode): lin-59
Rattus norvegicus (rat): Ash1l
Danio rerio (zebrafish): ash1l

Cross-references:
GO: 0042800

References:
An S et al. Crystal structure of the human histone methyltransferase ASH1L catalytic domain and its implications for the regulatory mechanism. J Biol Chem 286:8369-74 (2011) doi:10.1074/jbc.M110.203380
